Curated chemical-gene interactions, Comparative Toxicogenomics Database
Organism: Sus scrofa

The compound results in decreased activity of protein:
- DAO (PMID 20952482)

Compound: 5-chlorobenzo(d)isoxazol-3-ol (MeSH C531067)
